Increased, Non-genomic signaling leads to Increased, ER binding to T.F. to DNA (non-classical pathway)
Key event relationship 1295, AOP-Wiki
Upstream event: Increased, Non-genomic signaling
Downstream event: Increased, ER binding to T.F. to DNA (non-classical pathway)

Part of:
- Estrogen receptor activation leading to breast cancer (AOP 200)